Leveraging STING, Batf3 Dendritic Cells, CXCR3 Ligands, and Other Components Related to Innate Immunity to Induce A “Hot” Tumor Microenvironment That Is Responsive to Immunotherapy
Leveraging STING, Batf3 Dendritic Cells, CXCR3 Ligands, and Other Components Related to Innate Immunity to Induce A “Hot” Tumor Microenvironment That Is Responsive to Immunotherapy. Robin Reschke, et al. Cancers (Basel). 2022 May;14(10):2458. PMC9139434, F1

STING pathway: tumor-cell-derived DNA triggers the cGAS-cGAMP-STING signaling pathway and an innate immune response resulting in DC maturation and CD8+ T cell priming downstream of type I IFN production.

Text mining of the figure suggests these Homo sapiens genes: IRF3, TBK1, CGAS
Text mining of the figure suggests these Mus musculus genes: Irf3, Tbk1, Cgas
